pERK-vimentin-KPNA2 complex
Homo sapiens, CORUM

Vimentin binds to phosphorylated ERK1 or ERK2 (PMID:15748847).

Functions: response to tumor cell; cytoplasm; cell migration
Disease: pERK-vimentin-KPNA2 complex levels are positively associated with cancer invasiveness. The complex level is higher in advanced stage lung adenocarcinoma compared with that in early-stage cancer tissues.
Cell line: lung cancer cells
Purification: coimmunoprecipitation
Reference: PMID 25728791

Subunits (3):
- KPNA2 (karyopherin subunit alpha 2): Importin subunit alpha-1
- MAPK3 (mitogen-activated protein kinase 3): Mitogen-activated protein kinase 3
- VIM (vimentin): Vimentin
